MNXR201246: reaction in the MetaNetX namespace

Reaction: N(6)-(2E)-butenoyl-L-lysyl-[protein] (MNXM1090705) + NAD(+) (MNXM8) + H2O (WATER) = L-lysyl-[protein] (MNXM1091310) + 2''-O-(2E)-but-2-enoyl-ADP-D-ribose (MNXM1374506) + nicotinamide (MNXM216)
Not balanced or not checked.

The same reaction in each source database:
- Rhea 69332: N(6)-(2E)-butenoyl-L-lysyl-[protein] + NAD(+) + H2O = 2''-O-(2E)-but-2-enoyl-ADP-D-ribose + nicotinamide + L-lysyl-[protein]
